SCF E3 ubiquitin ligase complex, FBXW4 variant
Organism: Homo sapiens
Complex Portal accession: CPX-7761
Also called: SCF E3 ubiquitin ligase complex, FBXW4 variant; SCF-Dactylin complex; SCF-FBXW4 complex; CRL1-FBXW4 complex; CRL-Dactylin complex
Assembly: Heterotetramer

E3 ubiquitin ligase which catalyzes the transfer of ubiquitin from an E2 enzyme to a substrate bound to a substrate receptor by promoting the formation of an isopeptide bond between the Ub carboxy-terminus and specific lysine side chains on the substrate. FBXW4 variants have been associated with limb malformations suggesting SCF-FBXW4 plays a role in embryonic limb development.

Properties: The cullin protein (CUL1) acts as an assembly factor that provides a scaffold for assembly of a RING box-domain protein (RBX1), the adaptor protein (SKP1) and a substrate receptor. CUL1 consists of an N-terminal helical region that adopts a long stalk-like structure and binds the SKP1-F box protein, and a C-terminal globular domain that binds RBX1. CUL1 binds the SKP1-F box protein complex through the N-terminal portion of its first cullin repeat interacting with both SKP1 and the F-box motif

Gene Ontology: SCF ubiquitin ligase complex (GO:0019005); SCF-dependent proteasomal ubiquitin-dependent protein catabolic process (GO:0031146); ubiquitin binding (GO:0043130); ubiquitin protein ligase activity (GO:0061630); limb development (GO:0060173)

Components:
1. FBXW4 (F-box/WD repeat-containing protein 4, UniProt P57775), 1 copy
2. RBX1 (E3 ubiquitin-protein ligase RBX1, UniProt P62877), 1 copy
3. SKP1 (S-phase kinase-associated protein 1, UniProt P63208), 1 copy
4. CUL1 (Cullin-1, UniProt Q13616), 1 copy

EC: 2.3.2.27
PDB structures: 1LDJ
Evidence: biological system reconstruction evidence based on inference from background scientific knowledge used in manual assertion (ECO:0005547)
References: PMID 15520277, PMID 34445249, PMID 35414786, PMID 10471509